Organism: Neisseria meningitidis serogroup B (strain ATCC BAA-335 / MC58)

Sub-pathway: S-adenosyl-L-methionine from L-methionine
Step 1 of 1: S-adenosylmethionine synthase, gene metK (NMB1799), UniProt Q9JY09, EC 2.5.1.6
  L-methionine + ATP + H2O = S-adenosyl-L-methionine + phosphate + diphosphate [RHEA:21080]
  Cofactors: Mg(2+), K(+)
  Location: Cytoplasm
  Function: Catalyzes the formation of S-adenosylmethionine (AdoMet) from methionine and ATP. The overall synthetic reaction is composed of two sequential steps, AdoMet formation and the subsequent tripolyphosphate hydrolysis which occurs prior to release of AdoMet from the enzyme.
  Evidence for the pathway: by sequence model

Pathway: S-adenosyl-L-methionine biosynthesis (amino-acid biosynthesis) in Neisseria meningitidis serogroup B (strain ATCC BAA-335 / MC58).
